Organism: Homo sapiens
Source: TRRUST v2
Content: regulatory links found by sentence-based text mining and checked by hand

Activated targets (2):
- NKX3-1 (NK3 homeobox 1): PMID 22848398
- SOD1 (superoxide dismutase 1): PMID 22824755

Repressed targets (3):
- BCL2 (BCL2 apoptosis regulator): PMID 21730974
- CDH2 (cadherin 2): PMID 21730974
- BGLAP (bone gamma-carboxyglutamate protein): PMID 10569470

Targets, direction not stated (2):
- ABCG2 (ATP binding cassette subfamily G member 2 (JR blood group)): PMID 21465479
- IBSP (integrin binding sialoprotein): PMID 23485603

Transcription factor: MSX2 (msh homeobox 2)
